# TNFRSF13B
Organism: Homo sapiens
Identifier: O14836
Protein name: Tumor necrosis factor receptor superfamily member 13B

Regulation collected from pathway and interaction resources:
- TNFSF13B (Tumor necrosis factor ligand superfamily member 13B) activates TNFRSF13B [CellChatDB, CellPhoneDB, CellTalkDB, DIP, EMBRACE, Fantom5, Guide2Pharma, HINT, HPMR, HPRD, ICELLNET, IntAct, KEGG, Lit-BM-17, Ramilowski2015, SIGNOR, SPIKE, STRING, UniProt, Wang, connectomeDB2020, iTALK, scConnect; PMID 10801128, 10956646, 10880535, 11239407, 11, 17145710]
- TNFSF13 (Tumor necrosis factor ligand superfamily member 13) activates TNFRSF13B [CellChatDB, CellPhoneDB, CellTalkDB, Fantom5, Guide2Pharma, HPMR, HPRD, ICELLNET, KEGG, Ramilowski2015, SIGNOR, SPIKE, UniProt, Wang, connectomeDB2020, iTALK; PMID 10956646, 11239407, 17145710]
- CD70 (CD70 antigen) acts on TNFRSF13B [CellTalkDB; PMID 32103204]
- Signalling regulators without a cited paper, each activates TNFRSF13B: ANP32B, DTL [KEGG]
- FOXP3 (Forkhead box protein P3) regulates transcription of TNFRSF13B [HTRIdb; PMID 20554955]
- Binding partners, no direction known: CAMLG [HINT, HPRD, InnateDB, Lit-BM-17; PMID 20676093, 9311921, 10880535]; MYD88 [InnateDB, IntAct; PMID 20676093]; SGTA [HINT, HuRI, IntAct; PMID 25910212, 32296183]; TRAF2 [HINT, HPRD, InnateDB, Lit-BM-17, SPIKE; PMID 10880535, 20676093, 20184394, 16713569]; TRAF5 [HINT, HPRD, InnateDB, Lit-BM-17; PMID 10880535, 20676093]; TRAF6 [HINT, HPRD, InnateDB, Lit-BM-17; PMID 10880535, 20676093]

Intercellular roles and location: adhesion, cell adhesion, cell surface, extracellular, intracellular, plasma membrane, plasma membrane transmembrane, receptor, transmembrane, transmembrane predicted